Reaction: (S)-cyanohydrin lyase (cyanide forming)
KEGG reaction R09359

[Equation]
(S)-Hydroxynitrile <=> Cyanide ion + Aldehyde

[Compounds]
* Aldehyde (C00071, CHOR)
* Cyanide ion (C00177, CN)
* (S)-Hydroxynitrile (C18797, C2HNO(R1)(R2))

[Substrate-product pairs]
* Cyanide ion / (S)-Hydroxynitrile (RC02852)

[Enzymes]
* (S)-hydroxynitrile lyase (EC 4.1.2.47)

[Orthologs]
* (S)-hydroxynitrile lyase (HNL, K13033)

[Comment]
* R1 = aliphatic, aromatic, R2 = -H
* R = aliphatic, aromatic

[Cross-references]
* RHEA: 54663
